Text mining of the figure suggests these Homo sapiens genes: IMPACT, PAEP, PCK2, AADAT, DNTT, KRIT1, TNFSF14, ELF3, LYST, COP1, TLR1, CDKN2A, ETF1, ZFP36L2, SLC31A1, BIN2, IFITM5, TMEM37, NPR1

Caption: The adaptive evolution of CAM pathway, plant circadian rhythm, and plant hormone signaling in Aloe veraThe important genes of the CAM pathway, plant circadian rhythm, and plant hormone signaling are shown with their function: (A) for CAM pathway, (B) for plant circadian rhythm, and (C) for plant hormone signaling. The genes in Lavender had positively selected codon sites, the genes in Green had unique substitutions with function impact, and the genes in Red showed both the signs of site-specific adaptive evolution in Aloe vera. There were no CAM pathway genes that had only positively selected codon sites.See also .
Paper: The genome sequence of Aloe vera reveals adaptive evolution of drought tolerance mechanisms. Shubham K. Jaiswal, et al. iScience. 2021 Feb 19;24(2):102079. PMC7889978, F2
Pathway figure: Genome sequence of Aloe vera reveals adaptive evolution of drought tolerance mechanisms
